# O-beta-D-Glucopyranosyl-cis-zeatin
KEGG compound C15546
Also called: cis-Zeatin-O-glucoside

## Properties
* Formula: C16H23N5O6
* Exact mass: 381.1648
* Mol weight: 381.38

## Reactions
* UDP-glucose + cis-Zeatin <=> UDP + O-beta-D-Glucopyranosyl-cis-zeatin (R07260, EC 2.4.1.215)

## Pathways
* Zeatin biosynthesis (map00908)
* Biosynthesis of secondary metabolites (map01110)

## Cross-references
* PubChem: 17396538
* NIKKAJI: J676.541F
